triacylglycerol lipase (type B carboxylestrase) (EC 3.1.1.3): catalytic mechanism

Catalyses the hydrolysis of all ester bonds in triglyceride and displays a high affinity for triolein. Member of the alpha-beta hydrolase superfamily.
Reference protein: Lipase 2, LIP2 (P22394) of Geotrichum candidum (Oospora lactis) (Dipodascus geotrichum)
Reaction: triglyceride (CHEBI:17855) + water (CHEBI:15377) => diacylglycerol (CHEBI:18900) + hydron (CHEBI:15378) + fatty acid anion (CHEBI:28868)

Catalytic residues:
- Ala151 (Ala132 in PDB 1thg chain A, CATH 3.40.50.1820), main-N: electrostatic stabiliser
- Ala237 (Ala218 in PDB 1thg chain A, CATH 3.40.50.1820), main-N: electrostatic stabiliser
- Ser236 (Ser217 in PDB 1thg chain A, CATH 3.40.50.1820): covalently attached, nucleofuge, nucleophile, proton acceptor, proton donor
- Glu373 (Glu354 in PDB 1thg chain A, CATH 3.40.50.1820): electrostatic stabiliser, increase basicity, modifies pKa
- His482 (His463 in PDB 1thg chain A, CATH 3.40.50.1820): proton acceptor, proton donor

Mechanism proposal 1 (rating 3 of 3): This protein is a member of the alpha-beta hydrolase superfamily and is known to function via a Ser-His-Glu triad mechanism. Here the histidine of the triad activates the serine, which acts as a nucleophile, forming a covalent intermediate, which then collapses to eliminate the first product. Hydrolysis of the enzyme-substrate bond results in the release of the final product and regeneration of the active site.
Step 1. His463 acts as a general base activating the Ser217 hydroxyl group for nucleophilic attack on the carbonyl carbon of the ester bond. The third component of this catalytic triad- Glu354 acts to increase the basicity of the histidine. The oxyanion intermediate formed is stabilized by the amide groups of Ala132 and Ala218.
Step 2. The tetrahedral intermediate collapses and diacylglycerol is eliminated.
Step 3. His463 activates water for nucleophilic attack and another oxyanion intermediate is formed.
Step 4. The tetrahedral intermediate collapses and Ser217 is eliminated.
Chemical components: bimolecular nucleophilic addition, intermediate terminated, overall product formed, native state of enzyme regenerated, unimolecular elimination by the conjugate base, overall reactant used, intermediate formation, proton transfer
References: 1·8 Å Refined Structure of the Lipase from Geotrichum candidum (PMID:8464065)
